diadinoxanthin and fucoxanthin biosynthesis

5 reactions in ModelSEED biochemistry, ordered through shared intermediates.

1. unnamed reaction (rxn41617): trans-neoxanthin + Donor-H2 <=> Acceptor + 7,8-dihydro-neoxanthin
2. unnamed reaction (rxn45661): 2 O2 + 2 Donor-H2 + 7,8-dihydro-neoxanthin <=> 3 H2O + 2 Acceptor + 8-oxo-trans-neoxanthin. EC 1.14.99.M8
3. unnamed reaction (rxn41324): Acetyl-CoA + 8-oxo-trans-neoxanthin <=> CoA + (3'S,5'R,6'R)-3'-acetoxy-5,6-epoxy-3,5'-dihydroxy-6',7'-didehydro-5,6,7,8,5',6'-hexahydro-beta,beta-caroten-8-one
4. unnamed reaction (rxn44470): trans-neoxanthin => H2O + Diadinoxanthin
5. unnamed reaction (rxn45288): NAD + 8-oxo-trans-neoxanthin <=> NADH + H+ + amarouciaxanthin A

Classes: C40 Carotenoid Biosynthesis; Tetraterpenoid Biosynthesis; Carotenoid Biosynthesis; Terpenoid Biosynthesis; Secondary Metabolite Biosynthesis